MNXR174170: spermidine:eIF5A-lysine 4-aminobutyltransferase (propane-1,3-diamine-forming)

Reaction: spermidine + EIF5A-LYSINE = H(+) + propane-1,3-diamine + deoxyhypusine residue
Mass and charge balanced.
EC numbers: 2.5.1.46 (deoxyhypusine synthase)

The same reaction in each source database:
- ModelSEED rxn17644 (spermidine:eIF5A-lysine 4-aminobutyltransferase (propane-1,3-diamine-forming); 2.5.1.46-RXN.c; [eIF5A-precursor]-lysine:spermidine 4-aminobutyltransferase (propane-1,3-diamine-forming); deoxyhypusine synthase): Spermidine + EIF5A-LYSINE = 1,3-Propanediamine + CPD-9973
